Pathway figure: Joint analysis of Chinese yew seed transcriptome, proteome, and metabolome
Paper: Insights from multi-omics integration into seed germination of Taxus chinensis var mairei. Lulu Chen, et al. Commun Biol. 2023;6(NA):931. PMC10495361, F5
Automatic matches of the figure's words to Homo sapiens gene names (unchecked): APRT, CYP1A2, PGD, CS, CAT, ADK, EIF2S1, MAP2K1, GLUL, ADA, EIF4E, CDA, RPS15, ETF1, MLST8, CUL1, HPSE, SKP1, UHRF1, DNMT3A

Caption: a Interaction network of identified proteins and metabolites. The bigger the nodes, the stronger the correlation between the features. b Global metabolic pathways involved in Chinese yew seed germination. Genes with fluctuating PTR and differentially expressed metabolites were superimposed onto metabolic pathway maps based on the KEGG pathway. Red and blue colour denotes upregulated and downregulated expression of enzymes or metabolites (G vs D).
